L-methionine biosynthesis via salvage pathway in Branchiostoma floridae (Florida lancelet) (Amphioxus)

Class: Amino-acid biosynthesis

Sub-pathway: L-methionine from S-methyl-5-thio-alpha-D-ribose 1-phosphate
Step 3 of 6: Enolase-phosphatase E1, gene BRAFLDRAFT_73099, UniProt C3XR70, EC 3.1.3.77
  5-methylsulfanyl-2,3-dioxopentyl phosphate + H2O = 1,2-dihydroxy-5-(methylsulfanyl)pent-1-en-3-one + phosphate [RHEA:21700]
  Cofactors: Mg(2+)
  Location: Cytoplasm. Nucleus
  Function: Bifunctional enzyme that catalyzes the enolization of 2,3-diketo-5-methylthiopentyl-1-phosphate (DK-MTP-1-P) into the intermediate 2-hydroxy-3-keto-5-methylthiopentenyl-1-phosphate (HK-MTPenyl-1-P), which is then dephosphorylated to form the acireductone 1,2-dihydroxy-3-keto-5-methylthiopentene (DHK-MTPene).
  Evidence for the pathway: by sequence model
Step 4 of 6: Enolase-phosphatase E1, gene BRAFLDRAFT_73099, UniProt C3XR70, EC 3.1.3.77
  5-methylsulfanyl-2,3-dioxopentyl phosphate + H2O = 1,2-dihydroxy-5-(methylsulfanyl)pent-1-en-3-one + phosphate [RHEA:21700]
  Cofactors: Mg(2+)
  Location: Cytoplasm. Nucleus
  Evidence for the pathway: by sequence model
Step 5 of 6: Acireductone dioxygenase, gene BRAFLDRAFT_119977, UniProt C3ZAH2, EC 1.13.11.54, 1.13.11.53
  1,2-dihydroxy-5-(methylsulfanyl)pent-1-en-3-one + O2 = 4-methylsulfanyl-2-oxobutanoate + formate + 2 H(+) [RHEA:24504]
  1,2-dihydroxy-5-(methylsulfanyl)pent-1-en-3-one + O2 = 3-(methylsulfanyl)propanoate + CO + formate + 2 H(+) [RHEA:14161]
  Cofactors: Fe(2+), Ni(2+)
  Location: Cytoplasm. Nucleus
  Function: Catalyzes 2 different reactions between oxygen and the acireductone 1,2-dihydroxy-3-keto-5-methylthiopentene (DHK-MTPene) depending upon the metal bound in the active site. Fe-containing acireductone dioxygenase (Fe-ARD) produces formate and 2-keto-4-methylthiobutyrate (KMTB), the alpha-ketoacid precursor of methionine in the methionine recycle pathway. Ni-containing acireductone dioxygenase (Ni-ARD) produces methylthiopropionate, carbon monoxide and formate, and does not lie on the methionine recycle pathway.
  Evidence for the pathway: by sequence model
